# 1,1,1-Trichloro-2,2-bis(4-hydroxyphenyl)ethane
KEGG compound C14136
Also called: HPTE; p,p'-Hydroxy-DDT

Properties:
- Formula: C14H11Cl3O2
- Exact mass: 315.9825
- Mol weight: 317.59

Cross-references:
- CAS: 2971-36-0
- PubChem: 7846950
- PDB-CCD: 27N[PDBj]
- NIKKAJI: J42.984H
